LJ1265 regulon
Lactobacillus acidophilus NCFM, RegPrecise 3

Biological process: Pentose utilization
Regulator family: LacI
Regulator locus tag: LBA1488
Regulog: LJ1265 - Lactobacillaceae
Regulator type: Transcription factor
Regulation mode: repressor
Size: 4 genes in 2 operons
Method: comparative genomics reconstruction; positions are relative to the first gene's start codon

Regulated operons:
Operon LJ1266-LJ1267-LJ1268
  Site: TTTTGTAAGCAATTACAAGT at -46 (score 6.4)
  LJ1266 (LBA1489): Transketolase, N-terminal section (EC 2.2.1.1)
  LJ1267 (LBA1490): Transketolase, C-terminal section (EC 2.2.1.1)
  LJ1268 (LBA1492): Predicted pentose kinase
Operon LJ1265
  Site: ACTTGTAATTGCTTACAAAA at -103 (score 6.4)
  LJ1265 (LBA1488): Predicted pentose utilization transcriptional regulator, LacI family
